Curated chemical-gene interactions, Comparative Toxicogenomics Database (part 64 of 110)
Organism: Homo sapiens

- [NOG protein co-treated with belinostat co-treated with the compound co-treated with 4-(5-benzo(1,3)dioxol-5-yl-4-pyridin-2-yl-1H-imidazol-2-yl)benzamide] results in increased expression of SLC35D3 mRNA (PMID 27188386)
- [NOG protein co-treated with belinostat co-treated with the compound co-treated with 4-(5-benzo(1,3)dioxol-5-yl-4-pyridin-2-yl-1H-imidazol-2-yl)benzamide] results in increased expression of SLC38A4 mRNA (PMID 27188386)
- [NOG protein co-treated with belinostat co-treated with the compound co-treated with 4-(5-benzo(1,3)dioxol-5-yl-4-pyridin-2-yl-1H-imidazol-2-yl)benzamide] results in increased expression of SLC38A6 mRNA (PMID 27188386)
- [NOG protein co-treated with belinostat co-treated with the compound co-treated with 4-(5-benzo(1,3)dioxol-5-yl-4-pyridin-2-yl-1H-imidazol-2-yl)benzamide] results in increased expression of SLCO1B1 mRNA (PMID 27188386)
- [NOG protein co-treated with belinostat co-treated with the compound co-treated with 4-(5-benzo(1,3)dioxol-5-yl-4-pyridin-2-yl-1H-imidazol-2-yl)benzamide] results in increased expression of SLCO4C1 mRNA (PMID 27188386)
- [NOG protein co-treated with belinostat co-treated with the compound co-treated with 4-(5-benzo(1,3)dioxol-5-yl-4-pyridin-2-yl-1H-imidazol-2-yl)benzamide] results in increased expression of SLIT1 mRNA (PMID 27188386)
- [NOG protein co-treated with belinostat co-treated with the compound co-treated with 4-(5-benzo(1,3)dioxol-5-yl-4-pyridin-2-yl-1H-imidazol-2-yl)benzamide] results in increased expression of SMARCA2 mRNA (PMID 27188386)
- [NOG protein co-treated with belinostat co-treated with the compound co-treated with 4-(5-benzo(1,3)dioxol-5-yl-4-pyridin-2-yl-1H-imidazol-2-yl)benzamide] results in increased expression of SNAI2 mRNA (PMID 27188386)
- [NOG protein co-treated with belinostat co-treated with the compound co-treated with 4-(5-benzo(1,3)dioxol-5-yl-4-pyridin-2-yl-1H-imidazol-2-yl)benzamide] results in increased expression of SNAP25 mRNA (PMID 27188386)
- [NOG protein co-treated with belinostat co-treated with the compound co-treated with 4-(5-benzo(1,3)dioxol-5-yl-4-pyridin-2-yl-1H-imidazol-2-yl)benzamide] results in increased expression of SOX8 mRNA (PMID 27188386)
- [NOG protein co-treated with belinostat co-treated with the compound co-treated with 4-(5-benzo(1,3)dioxol-5-yl-4-pyridin-2-yl-1H-imidazol-2-yl)benzamide] results in increased expression of SP140L mRNA (PMID 27188386)
- [NOG protein co-treated with belinostat co-treated with the compound co-treated with 4-(5-benzo(1,3)dioxol-5-yl-4-pyridin-2-yl-1H-imidazol-2-yl)benzamide] results in increased expression of STMN2 mRNA (PMID 27188386)
- [NOG protein co-treated with belinostat co-treated with the compound co-treated with 4-(5-benzo(1,3)dioxol-5-yl-4-pyridin-2-yl-1H-imidazol-2-yl)benzamide] results in increased expression of SULT1C2 mRNA (PMID 27188386)
- [NOG protein co-treated with belinostat co-treated with the compound co-treated with 4-(5-benzo(1,3)dioxol-5-yl-4-pyridin-2-yl-1H-imidazol-2-yl)benzamide] results in increased expression of TACSTD2 mRNA (PMID 27188386)
- [NOG protein co-treated with belinostat co-treated with the compound co-treated with 4-(5-benzo(1,3)dioxol-5-yl-4-pyridin-2-yl-1H-imidazol-2-yl)benzamide] results in increased expression of TAFA2 mRNA (PMID 27188386)
- [NOG protein co-treated with belinostat co-treated with the compound co-treated with 4-(5-benzo(1,3)dioxol-5-yl-4-pyridin-2-yl-1H-imidazol-2-yl)benzamide] results in increased expression of TC2N mRNA (PMID 27188386)
- [NOG protein co-treated with belinostat co-treated with the compound co-treated with 4-(5-benzo(1,3)dioxol-5-yl-4-pyridin-2-yl-1H-imidazol-2-yl)benzamide] results in increased expression of TFAP2A mRNA (PMID 27188386)
- [NOG protein co-treated with belinostat co-treated with the compound co-treated with 4-(5-benzo(1,3)dioxol-5-yl-4-pyridin-2-yl-1H-imidazol-2-yl)benzamide] results in increased expression of TFAP2B mRNA (PMID 27188386)
- [NOG protein co-treated with belinostat co-treated with the compound co-treated with 4-(5-benzo(1,3)dioxol-5-yl-4-pyridin-2-yl-1H-imidazol-2-yl)benzamide] results in increased expression of TFAP2C mRNA (PMID 27188386)
- [NOG protein co-treated with belinostat co-treated with the compound co-treated with 4-(5-benzo(1,3)dioxol-5-yl-4-pyridin-2-yl-1H-imidazol-2-yl)benzamide] results in increased expression of TFPI mRNA (PMID 27188386)
- [NOG protein co-treated with belinostat co-treated with the compound co-treated with 4-(5-benzo(1,3)dioxol-5-yl-4-pyridin-2-yl-1H-imidazol-2-yl)benzamide] results in increased expression of THRB mRNA (PMID 27188386)
- [NOG protein co-treated with belinostat co-treated with the compound co-treated with 4-(5-benzo(1,3)dioxol-5-yl-4-pyridin-2-yl-1H-imidazol-2-yl)benzamide] results in increased expression of TMEM30B mRNA (PMID 27188386)
- [NOG protein co-treated with belinostat co-treated with the compound co-treated with 4-(5-benzo(1,3)dioxol-5-yl-4-pyridin-2-yl-1H-imidazol-2-yl)benzamide] results in increased expression of TMEM64 mRNA (PMID 27188386)
- [NOG protein co-treated with belinostat co-treated with the compound co-treated with 4-(5-benzo(1,3)dioxol-5-yl-4-pyridin-2-yl-1H-imidazol-2-yl)benzamide] results in increased expression of TNFSF11 mRNA (PMID 27188386)
- [NOG protein co-treated with belinostat co-treated with the compound co-treated with 4-(5-benzo(1,3)dioxol-5-yl-4-pyridin-2-yl-1H-imidazol-2-yl)benzamide] results in increased expression of TNIK mRNA (PMID 27188386)
- [NOG protein co-treated with belinostat co-treated with the compound co-treated with 4-(5-benzo(1,3)dioxol-5-yl-4-pyridin-2-yl-1H-imidazol-2-yl)benzamide] results in increased expression of TNN mRNA (PMID 27188386)
- [NOG protein co-treated with belinostat co-treated with the compound co-treated with 4-(5-benzo(1,3)dioxol-5-yl-4-pyridin-2-yl-1H-imidazol-2-yl)benzamide] results in increased expression of TPD52L1 mRNA (PMID 27188386)
- [NOG protein co-treated with belinostat co-treated with the compound co-treated with 4-(5-benzo(1,3)dioxol-5-yl-4-pyridin-2-yl-1H-imidazol-2-yl)benzamide] results in increased expression of TRNP1 mRNA (PMID 27188386)
- [NOG protein co-treated with belinostat co-treated with the compound co-treated with 4-(5-benzo(1,3)dioxol-5-yl-4-pyridin-2-yl-1H-imidazol-2-yl)benzamide] results in increased expression of TTC29 mRNA (PMID 27188386)
- [NOG protein co-treated with belinostat co-treated with the compound co-treated with 4-(5-benzo(1,3)dioxol-5-yl-4-pyridin-2-yl-1H-imidazol-2-yl)benzamide] results in increased expression of UGT3A1 mRNA (PMID 27188386)
- [NOG protein co-treated with belinostat co-treated with the compound co-treated with 4-(5-benzo(1,3)dioxol-5-yl-4-pyridin-2-yl-1H-imidazol-2-yl)benzamide] results in increased expression of UGT8 mRNA (PMID 27188386)
- [NOG protein co-treated with belinostat co-treated with the compound co-treated with 4-(5-benzo(1,3)dioxol-5-yl-4-pyridin-2-yl-1H-imidazol-2-yl)benzamide] results in increased expression of USP28 mRNA (PMID 27188386)
- [NOG protein co-treated with belinostat co-treated with the compound co-treated with 4-(5-benzo(1,3)dioxol-5-yl-4-pyridin-2-yl-1H-imidazol-2-yl)benzamide] results in increased expression of UTF1 mRNA (PMID 27188386)
- [NOG protein co-treated with belinostat co-treated with the compound co-treated with 4-(5-benzo(1,3)dioxol-5-yl-4-pyridin-2-yl-1H-imidazol-2-yl)benzamide] results in increased expression of VASH2 mRNA (PMID 27188386)
- [NOG protein co-treated with belinostat co-treated with the compound co-treated with 4-(5-benzo(1,3)dioxol-5-yl-4-pyridin-2-yl-1H-imidazol-2-yl)benzamide] results in increased expression of VENTX mRNA (PMID 27188386)
- [NOG protein co-treated with belinostat co-treated with the compound co-treated with 4-(5-benzo(1,3)dioxol-5-yl-4-pyridin-2-yl-1H-imidazol-2-yl)benzamide] results in increased expression of VEPH1 mRNA (PMID 27188386)
- [NOG protein co-treated with belinostat co-treated with the compound co-treated with 4-(5-benzo(1,3)dioxol-5-yl-4-pyridin-2-yl-1H-imidazol-2-yl)benzamide] results in increased expression of WFDC2 mRNA (PMID 27188386)
- [NOG protein co-treated with belinostat co-treated with the compound co-treated with 4-(5-benzo(1,3)dioxol-5-yl-4-pyridin-2-yl-1H-imidazol-2-yl)benzamide] results in increased expression of WNT4 mRNA (PMID 27188386)
- [NOG protein co-treated with belinostat co-treated with the compound co-treated with 4-(5-benzo(1,3)dioxol-5-yl-4-pyridin-2-yl-1H-imidazol-2-yl)benzamide] results in increased expression of ZFP42 mRNA (PMID 27188386)
- [NOG protein co-treated with belinostat co-treated with the compound co-treated with 4-(5-benzo(1,3)dioxol-5-yl-4-pyridin-2-yl-1H-imidazol-2-yl)benzamide] results in increased expression of ZIC3 mRNA (PMID 27188386)
- [NOG protein co-treated with entinostat co-treated with the compound co-treated with 4-(5-benzo(1,3)dioxol-5-yl-4-pyridin-2-yl-1H-imidazol-2-yl)benzamide] affects the expression of SNRPN mRNA (PMID 27188386)
- [NOG protein co-treated with entinostat co-treated with the compound co-treated with 4-(5-benzo(1,3)dioxol-5-yl-4-pyridin-2-yl-1H-imidazol-2-yl)benzamide] results in decreased expression of NOVA1 mRNA (PMID 27188386)
- [NOG protein co-treated with entinostat co-treated with the compound co-treated with 4-(5-benzo(1,3)dioxol-5-yl-4-pyridin-2-yl-1H-imidazol-2-yl)benzamide] results in decreased expression of NPAS4 mRNA (PMID 27188386)
- [NOG protein co-treated with entinostat co-treated with the compound co-treated with 4-(5-benzo(1,3)dioxol-5-yl-4-pyridin-2-yl-1H-imidazol-2-yl)benzamide] results in decreased expression of NPY2R mRNA (PMID 27188386)
- [NOG protein co-treated with entinostat co-treated with the compound co-treated with 4-(5-benzo(1,3)dioxol-5-yl-4-pyridin-2-yl-1H-imidazol-2-yl)benzamide] results in decreased expression of NR2C1 mRNA (PMID 27188386)
- [NOG protein co-treated with entinostat co-treated with the compound co-treated with 4-(5-benzo(1,3)dioxol-5-yl-4-pyridin-2-yl-1H-imidazol-2-yl)benzamide] results in decreased expression of NR2F1-AS1 mRNA (PMID 27188386)
- [NOG protein co-treated with entinostat co-treated with the compound co-treated with 4-(5-benzo(1,3)dioxol-5-yl-4-pyridin-2-yl-1H-imidazol-2-yl)benzamide] results in decreased expression of NR2F1 mRNA (PMID 27188386)
- [NOG protein co-treated with entinostat co-treated with the compound co-treated with 4-(5-benzo(1,3)dioxol-5-yl-4-pyridin-2-yl-1H-imidazol-2-yl)benzamide] results in decreased expression of NR2F2 mRNA (PMID 27188386)
- [NOG protein co-treated with entinostat co-treated with the compound co-treated with 4-(5-benzo(1,3)dioxol-5-yl-4-pyridin-2-yl-1H-imidazol-2-yl)benzamide] results in decreased expression of NRCAM mRNA (PMID 27188386)
- [NOG protein co-treated with entinostat co-treated with the compound co-treated with 4-(5-benzo(1,3)dioxol-5-yl-4-pyridin-2-yl-1H-imidazol-2-yl)benzamide] results in decreased expression of NRG1 mRNA (PMID 27188386)
- [NOG protein co-treated with entinostat co-treated with the compound co-treated with 4-(5-benzo(1,3)dioxol-5-yl-4-pyridin-2-yl-1H-imidazol-2-yl)benzamide] results in decreased expression of NSD2 mRNA (PMID 27188386)
- [NOG protein co-treated with entinostat co-treated with the compound co-treated with 4-(5-benzo(1,3)dioxol-5-yl-4-pyridin-2-yl-1H-imidazol-2-yl)benzamide] results in decreased expression of NTN4 mRNA (PMID 27188386)
- [NOG protein co-treated with entinostat co-treated with the compound co-treated with 4-(5-benzo(1,3)dioxol-5-yl-4-pyridin-2-yl-1H-imidazol-2-yl)benzamide] results in decreased expression of NUCB2 mRNA (PMID 27188386)
- [NOG protein co-treated with entinostat co-treated with the compound co-treated with 4-(5-benzo(1,3)dioxol-5-yl-4-pyridin-2-yl-1H-imidazol-2-yl)benzamide] results in decreased expression of OGFOD1 mRNA (PMID 27188386)
- [NOG protein co-treated with entinostat co-treated with the compound co-treated with 4-(5-benzo(1,3)dioxol-5-yl-4-pyridin-2-yl-1H-imidazol-2-yl)benzamide] results in decreased expression of OGG1 mRNA (PMID 27188386)
- [NOG protein co-treated with entinostat co-treated with the compound co-treated with 4-(5-benzo(1,3)dioxol-5-yl-4-pyridin-2-yl-1H-imidazol-2-yl)benzamide] results in decreased expression of OPN3 mRNA (PMID 27188386)
- [NOG protein co-treated with entinostat co-treated with the compound co-treated with 4-(5-benzo(1,3)dioxol-5-yl-4-pyridin-2-yl-1H-imidazol-2-yl)benzamide] results in decreased expression of OTUD7B mRNA (PMID 27188386)
- [NOG protein co-treated with entinostat co-treated with the compound co-treated with 4-(5-benzo(1,3)dioxol-5-yl-4-pyridin-2-yl-1H-imidazol-2-yl)benzamide] results in decreased expression of PABPN1 mRNA (PMID 27188386)
- [NOG protein co-treated with entinostat co-treated with the compound co-treated with 4-(5-benzo(1,3)dioxol-5-yl-4-pyridin-2-yl-1H-imidazol-2-yl)benzamide] results in decreased expression of PALLD mRNA (PMID 27188386)
- [NOG protein co-treated with entinostat co-treated with the compound co-treated with 4-(5-benzo(1,3)dioxol-5-yl-4-pyridin-2-yl-1H-imidazol-2-yl)benzamide] results in decreased expression of PAMR1 mRNA (PMID 27188386)
- [NOG protein co-treated with entinostat co-treated with the compound co-treated with 4-(5-benzo(1,3)dioxol-5-yl-4-pyridin-2-yl-1H-imidazol-2-yl)benzamide] results in decreased expression of PARP8 mRNA (PMID 27188386)
- [NOG protein co-treated with entinostat co-treated with the compound co-treated with 4-(5-benzo(1,3)dioxol-5-yl-4-pyridin-2-yl-1H-imidazol-2-yl)benzamide] results in decreased expression of PARVA mRNA (PMID 27188386)
- [NOG protein co-treated with entinostat co-treated with the compound co-treated with 4-(5-benzo(1,3)dioxol-5-yl-4-pyridin-2-yl-1H-imidazol-2-yl)benzamide] results in decreased expression of PAX6 mRNA (PMID 27188386)
- [NOG protein co-treated with entinostat co-treated with the compound co-treated with 4-(5-benzo(1,3)dioxol-5-yl-4-pyridin-2-yl-1H-imidazol-2-yl)benzamide] results in decreased expression of PCDHA2 mRNA (PMID 27188386)
- [NOG protein co-treated with entinostat co-treated with the compound co-treated with 4-(5-benzo(1,3)dioxol-5-yl-4-pyridin-2-yl-1H-imidazol-2-yl)benzamide] results in decreased expression of PCDHB10 mRNA (PMID 27188386)
- [NOG protein co-treated with entinostat co-treated with the compound co-treated with 4-(5-benzo(1,3)dioxol-5-yl-4-pyridin-2-yl-1H-imidazol-2-yl)benzamide] results in decreased expression of PCDHB14 mRNA (PMID 27188386)
- [NOG protein co-treated with entinostat co-treated with the compound co-treated with 4-(5-benzo(1,3)dioxol-5-yl-4-pyridin-2-yl-1H-imidazol-2-yl)benzamide] results in decreased expression of PCDHB6 mRNA (PMID 27188386)
- [NOG protein co-treated with entinostat co-treated with the compound co-treated with 4-(5-benzo(1,3)dioxol-5-yl-4-pyridin-2-yl-1H-imidazol-2-yl)benzamide] results in decreased expression of PCDHB7 mRNA (PMID 27188386)
- [NOG protein co-treated with entinostat co-treated with the compound co-treated with 4-(5-benzo(1,3)dioxol-5-yl-4-pyridin-2-yl-1H-imidazol-2-yl)benzamide] results in decreased expression of PCM1 mRNA (PMID 27188386)
- [NOG protein co-treated with entinostat co-treated with the compound co-treated with 4-(5-benzo(1,3)dioxol-5-yl-4-pyridin-2-yl-1H-imidazol-2-yl)benzamide] results in decreased expression of PCMTD1 mRNA (PMID 27188386)
- [NOG protein co-treated with entinostat co-treated with the compound co-treated with 4-(5-benzo(1,3)dioxol-5-yl-4-pyridin-2-yl-1H-imidazol-2-yl)benzamide] results in decreased expression of PCSK5 mRNA (PMID 27188386)
- [NOG protein co-treated with entinostat co-treated with the compound co-treated with 4-(5-benzo(1,3)dioxol-5-yl-4-pyridin-2-yl-1H-imidazol-2-yl)benzamide] results in decreased expression of PDCD4 mRNA (PMID 27188386)
- [NOG protein co-treated with entinostat co-treated with the compound co-treated with 4-(5-benzo(1,3)dioxol-5-yl-4-pyridin-2-yl-1H-imidazol-2-yl)benzamide] results in decreased expression of PDE10A mRNA (PMID 27188386)
- [NOG protein co-treated with entinostat co-treated with the compound co-treated with 4-(5-benzo(1,3)dioxol-5-yl-4-pyridin-2-yl-1H-imidazol-2-yl)benzamide] results in decreased expression of PDE3B mRNA (PMID 27188386)
- [NOG protein co-treated with entinostat co-treated with the compound co-treated with 4-(5-benzo(1,3)dioxol-5-yl-4-pyridin-2-yl-1H-imidazol-2-yl)benzamide] results in decreased expression of PDE4B mRNA (PMID 27188386)
- [NOG protein co-treated with entinostat co-treated with the compound co-treated with 4-(5-benzo(1,3)dioxol-5-yl-4-pyridin-2-yl-1H-imidazol-2-yl)benzamide] results in decreased expression of PDLIM7 mRNA (PMID 27188386)
- [NOG protein co-treated with entinostat co-treated with the compound co-treated with 4-(5-benzo(1,3)dioxol-5-yl-4-pyridin-2-yl-1H-imidazol-2-yl)benzamide] results in decreased expression of PEX13 mRNA (PMID 27188386)
- [NOG protein co-treated with entinostat co-treated with the compound co-treated with 4-(5-benzo(1,3)dioxol-5-yl-4-pyridin-2-yl-1H-imidazol-2-yl)benzamide] results in decreased expression of PGAP1 mRNA (PMID 27188386)
- [NOG protein co-treated with entinostat co-treated with the compound co-treated with 4-(5-benzo(1,3)dioxol-5-yl-4-pyridin-2-yl-1H-imidazol-2-yl)benzamide] results in decreased expression of PHC2 mRNA (PMID 27188386)
- [NOG protein co-treated with entinostat co-treated with the compound co-treated with 4-(5-benzo(1,3)dioxol-5-yl-4-pyridin-2-yl-1H-imidazol-2-yl)benzamide] results in decreased expression of PHF20L1 mRNA (PMID 27188386)
- [NOG protein co-treated with entinostat co-treated with the compound co-treated with 4-(5-benzo(1,3)dioxol-5-yl-4-pyridin-2-yl-1H-imidazol-2-yl)benzamide] results in decreased expression of PHTF2 mRNA (PMID 27188386)
- [NOG protein co-treated with entinostat co-treated with the compound co-treated with 4-(5-benzo(1,3)dioxol-5-yl-4-pyridin-2-yl-1H-imidazol-2-yl)benzamide] results in decreased expression of PIK3CA mRNA (PMID 27188386)
- [NOG protein co-treated with entinostat co-treated with the compound co-treated with 4-(5-benzo(1,3)dioxol-5-yl-4-pyridin-2-yl-1H-imidazol-2-yl)benzamide] results in decreased expression of PIK3R1 mRNA (PMID 27188386)
- [NOG protein co-treated with entinostat co-treated with the compound co-treated with 4-(5-benzo(1,3)dioxol-5-yl-4-pyridin-2-yl-1H-imidazol-2-yl)benzamide] results in decreased expression of PIK3R3 mRNA (PMID 27188386)
- [NOG protein co-treated with entinostat co-treated with the compound co-treated with 4-(5-benzo(1,3)dioxol-5-yl-4-pyridin-2-yl-1H-imidazol-2-yl)benzamide] results in decreased expression of PKP4 mRNA (PMID 27188386)
- [NOG protein co-treated with entinostat co-treated with the compound co-treated with 4-(5-benzo(1,3)dioxol-5-yl-4-pyridin-2-yl-1H-imidazol-2-yl)benzamide] results in decreased expression of PLCH1 mRNA (PMID 27188386)
- [NOG protein co-treated with entinostat co-treated with the compound co-treated with 4-(5-benzo(1,3)dioxol-5-yl-4-pyridin-2-yl-1H-imidazol-2-yl)benzamide] results in decreased expression of PLD5 mRNA (PMID 27188386)
- [NOG protein co-treated with entinostat co-treated with the compound co-treated with 4-(5-benzo(1,3)dioxol-5-yl-4-pyridin-2-yl-1H-imidazol-2-yl)benzamide] results in decreased expression of PLEKHA3 mRNA (PMID 27188386)
- [NOG protein co-treated with entinostat co-treated with the compound co-treated with 4-(5-benzo(1,3)dioxol-5-yl-4-pyridin-2-yl-1H-imidazol-2-yl)benzamide] results in decreased expression of PLEKHG1 mRNA (PMID 27188386)
- [NOG protein co-treated with entinostat co-treated with the compound co-treated with 4-(5-benzo(1,3)dioxol-5-yl-4-pyridin-2-yl-1H-imidazol-2-yl)benzamide] results in decreased expression of PLEKHM3 mRNA (PMID 27188386)
- [NOG protein co-treated with entinostat co-treated with the compound co-treated with 4-(5-benzo(1,3)dioxol-5-yl-4-pyridin-2-yl-1H-imidazol-2-yl)benzamide] results in decreased expression of PLPP4 mRNA (PMID 27188386)
- [NOG protein co-treated with entinostat co-treated with the compound co-treated with 4-(5-benzo(1,3)dioxol-5-yl-4-pyridin-2-yl-1H-imidazol-2-yl)benzamide] results in decreased expression of PLXNC1 mRNA (PMID 27188386)
- [NOG protein co-treated with entinostat co-treated with the compound co-treated with 4-(5-benzo(1,3)dioxol-5-yl-4-pyridin-2-yl-1H-imidazol-2-yl)benzamide] results in decreased expression of POU3F1 mRNA (PMID 27188386)
- [NOG protein co-treated with entinostat co-treated with the compound co-treated with 4-(5-benzo(1,3)dioxol-5-yl-4-pyridin-2-yl-1H-imidazol-2-yl)benzamide] results in decreased expression of PPM1A mRNA (PMID 27188386)
- [NOG protein co-treated with entinostat co-treated with the compound co-treated with 4-(5-benzo(1,3)dioxol-5-yl-4-pyridin-2-yl-1H-imidazol-2-yl)benzamide] results in decreased expression of PPOX mRNA (PMID 27188386)
- [NOG protein co-treated with entinostat co-treated with the compound co-treated with 4-(5-benzo(1,3)dioxol-5-yl-4-pyridin-2-yl-1H-imidazol-2-yl)benzamide] results in decreased expression of PPP1R3E mRNA (PMID 27188386)
- [NOG protein co-treated with entinostat co-treated with the compound co-treated with 4-(5-benzo(1,3)dioxol-5-yl-4-pyridin-2-yl-1H-imidazol-2-yl)benzamide] results in decreased expression of PPP1R9A mRNA (PMID 27188386)
- [NOG protein co-treated with entinostat co-treated with the compound co-treated with 4-(5-benzo(1,3)dioxol-5-yl-4-pyridin-2-yl-1H-imidazol-2-yl)benzamide] results in decreased expression of PPP2R2D mRNA (PMID 27188386)
- [NOG protein co-treated with entinostat co-treated with the compound co-treated with 4-(5-benzo(1,3)dioxol-5-yl-4-pyridin-2-yl-1H-imidazol-2-yl)benzamide] results in decreased expression of PPP3CA mRNA (PMID 27188386)
- [NOG protein co-treated with entinostat co-treated with the compound co-treated with 4-(5-benzo(1,3)dioxol-5-yl-4-pyridin-2-yl-1H-imidazol-2-yl)benzamide] results in decreased expression of PRDM16 mRNA (PMID 27188386)
- [NOG protein co-treated with entinostat co-treated with the compound co-treated with 4-(5-benzo(1,3)dioxol-5-yl-4-pyridin-2-yl-1H-imidazol-2-yl)benzamide] results in decreased expression of PRICKLE1 mRNA (PMID 27188386)
- [NOG protein co-treated with entinostat co-treated with the compound co-treated with 4-(5-benzo(1,3)dioxol-5-yl-4-pyridin-2-yl-1H-imidazol-2-yl)benzamide] results in decreased expression of PRKD1 mRNA (PMID 27188386)
- [NOG protein co-treated with entinostat co-treated with the compound co-treated with 4-(5-benzo(1,3)dioxol-5-yl-4-pyridin-2-yl-1H-imidazol-2-yl)benzamide] results in decreased expression of PRMT2 mRNA (PMID 27188386)
- [NOG protein co-treated with entinostat co-treated with the compound co-treated with 4-(5-benzo(1,3)dioxol-5-yl-4-pyridin-2-yl-1H-imidazol-2-yl)benzamide] results in decreased expression of PROS1 mRNA (PMID 27188386)
- [NOG protein co-treated with entinostat co-treated with the compound co-treated with 4-(5-benzo(1,3)dioxol-5-yl-4-pyridin-2-yl-1H-imidazol-2-yl)benzamide] results in decreased expression of PRSS23 mRNA (PMID 27188386)
- [NOG protein co-treated with entinostat co-treated with the compound co-treated with 4-(5-benzo(1,3)dioxol-5-yl-4-pyridin-2-yl-1H-imidazol-2-yl)benzamide] results in decreased expression of PRUNE2 mRNA (PMID 27188386)
- [NOG protein co-treated with entinostat co-treated with the compound co-treated with 4-(5-benzo(1,3)dioxol-5-yl-4-pyridin-2-yl-1H-imidazol-2-yl)benzamide] results in decreased expression of PTCH1 mRNA (PMID 27188386)
- [NOG protein co-treated with entinostat co-treated with the compound co-treated with 4-(5-benzo(1,3)dioxol-5-yl-4-pyridin-2-yl-1H-imidazol-2-yl)benzamide] results in decreased expression of PTGIS mRNA (PMID 27188386)
- [NOG protein co-treated with entinostat co-treated with the compound co-treated with 4-(5-benzo(1,3)dioxol-5-yl-4-pyridin-2-yl-1H-imidazol-2-yl)benzamide] results in decreased expression of PTGR3 mRNA (PMID 27188386)
- [NOG protein co-treated with entinostat co-treated with the compound co-treated with 4-(5-benzo(1,3)dioxol-5-yl-4-pyridin-2-yl-1H-imidazol-2-yl)benzamide] results in decreased expression of PTPN21 mRNA (PMID 27188386)
- [NOG protein co-treated with entinostat co-treated with the compound co-treated with 4-(5-benzo(1,3)dioxol-5-yl-4-pyridin-2-yl-1H-imidazol-2-yl)benzamide] results in decreased expression of PTPN5 mRNA (PMID 27188386)
- [NOG protein co-treated with entinostat co-treated with the compound co-treated with 4-(5-benzo(1,3)dioxol-5-yl-4-pyridin-2-yl-1H-imidazol-2-yl)benzamide] results in decreased expression of PTPRO mRNA (PMID 27188386)
- [NOG protein co-treated with entinostat co-treated with the compound co-treated with 4-(5-benzo(1,3)dioxol-5-yl-4-pyridin-2-yl-1H-imidazol-2-yl)benzamide] results in decreased expression of PTX3 mRNA (PMID 27188386)
- [NOG protein co-treated with entinostat co-treated with the compound co-treated with 4-(5-benzo(1,3)dioxol-5-yl-4-pyridin-2-yl-1H-imidazol-2-yl)benzamide] results in decreased expression of PURG mRNA (PMID 27188386)
- [NOG protein co-treated with entinostat co-treated with the compound co-treated with 4-(5-benzo(1,3)dioxol-5-yl-4-pyridin-2-yl-1H-imidazol-2-yl)benzamide] results in decreased expression of RAB18 mRNA (PMID 27188386)
- [NOG protein co-treated with entinostat co-treated with the compound co-treated with 4-(5-benzo(1,3)dioxol-5-yl-4-pyridin-2-yl-1H-imidazol-2-yl)benzamide] results in decreased expression of RAB27A mRNA (PMID 27188386)
- [NOG protein co-treated with entinostat co-treated with the compound co-treated with 4-(5-benzo(1,3)dioxol-5-yl-4-pyridin-2-yl-1H-imidazol-2-yl)benzamide] results in decreased expression of RAB33A mRNA (PMID 27188386)
- [NOG protein co-treated with entinostat co-treated with the compound co-treated with 4-(5-benzo(1,3)dioxol-5-yl-4-pyridin-2-yl-1H-imidazol-2-yl)benzamide] results in decreased expression of RAP1GDS1 mRNA (PMID 27188386)
- [NOG protein co-treated with entinostat co-treated with the compound co-treated with 4-(5-benzo(1,3)dioxol-5-yl-4-pyridin-2-yl-1H-imidazol-2-yl)benzamide] results in decreased expression of RASA2 mRNA (PMID 27188386)
- [NOG protein co-treated with entinostat co-treated with the compound co-treated with 4-(5-benzo(1,3)dioxol-5-yl-4-pyridin-2-yl-1H-imidazol-2-yl)benzamide] results in decreased expression of RAX mRNA (PMID 27188386)
- [NOG protein co-treated with entinostat co-treated with the compound co-treated with 4-(5-benzo(1,3)dioxol-5-yl-4-pyridin-2-yl-1H-imidazol-2-yl)benzamide] results in decreased expression of RBM24 mRNA (PMID 27188386)
- [NOG protein co-treated with entinostat co-treated with the compound co-treated with 4-(5-benzo(1,3)dioxol-5-yl-4-pyridin-2-yl-1H-imidazol-2-yl)benzamide] results in decreased expression of RBMS1 mRNA (PMID 27188386)
- [NOG protein co-treated with entinostat co-treated with the compound co-treated with 4-(5-benzo(1,3)dioxol-5-yl-4-pyridin-2-yl-1H-imidazol-2-yl)benzamide] results in decreased expression of REC8 mRNA (PMID 27188386)
- [NOG protein co-treated with entinostat co-treated with the compound co-treated with 4-(5-benzo(1,3)dioxol-5-yl-4-pyridin-2-yl-1H-imidazol-2-yl)benzamide] results in decreased expression of RFX3 mRNA (PMID 27188386)
- [NOG protein co-treated with entinostat co-treated with the compound co-treated with 4-(5-benzo(1,3)dioxol-5-yl-4-pyridin-2-yl-1H-imidazol-2-yl)benzamide] results in decreased expression of RGS20 mRNA (PMID 27188386)
- [NOG protein co-treated with entinostat co-treated with the compound co-treated with 4-(5-benzo(1,3)dioxol-5-yl-4-pyridin-2-yl-1H-imidazol-2-yl)benzamide] results in decreased expression of RIN2 mRNA (PMID 27188386)
- [NOG protein co-treated with entinostat co-treated with the compound co-treated with 4-(5-benzo(1,3)dioxol-5-yl-4-pyridin-2-yl-1H-imidazol-2-yl)benzamide] results in decreased expression of ROBO1 mRNA (PMID 27188386)
- [NOG protein co-treated with entinostat co-treated with the compound co-treated with 4-(5-benzo(1,3)dioxol-5-yl-4-pyridin-2-yl-1H-imidazol-2-yl)benzamide] results in decreased expression of ROBO2 mRNA (PMID 27188386)
- [NOG protein co-treated with entinostat co-treated with the compound co-treated with 4-(5-benzo(1,3)dioxol-5-yl-4-pyridin-2-yl-1H-imidazol-2-yl)benzamide] results in decreased expression of RPH3AL mRNA (PMID 27188386)
- [NOG protein co-treated with entinostat co-treated with the compound co-treated with 4-(5-benzo(1,3)dioxol-5-yl-4-pyridin-2-yl-1H-imidazol-2-yl)benzamide] results in decreased expression of RPL31 mRNA (PMID 27188386)
- [NOG protein co-treated with entinostat co-treated with the compound co-treated with 4-(5-benzo(1,3)dioxol-5-yl-4-pyridin-2-yl-1H-imidazol-2-yl)benzamide] results in decreased expression of RPL37 mRNA (PMID 27188386)
- [NOG protein co-treated with entinostat co-treated with the compound co-treated with 4-(5-benzo(1,3)dioxol-5-yl-4-pyridin-2-yl-1H-imidazol-2-yl)benzamide] results in decreased expression of RPS15A mRNA (PMID 27188386)
- [NOG protein co-treated with entinostat co-treated with the compound co-treated with 4-(5-benzo(1,3)dioxol-5-yl-4-pyridin-2-yl-1H-imidazol-2-yl)benzamide] results in decreased expression of RSPH1 mRNA (PMID 27188386)
- [NOG protein co-treated with entinostat co-treated with the compound co-treated with 4-(5-benzo(1,3)dioxol-5-yl-4-pyridin-2-yl-1H-imidazol-2-yl)benzamide] results in decreased expression of RSPO2 mRNA (PMID 27188386)
- [NOG protein co-treated with entinostat co-treated with the compound co-treated with 4-(5-benzo(1,3)dioxol-5-yl-4-pyridin-2-yl-1H-imidazol-2-yl)benzamide] results in decreased expression of RTN1 mRNA (PMID 27188386)
- [NOG protein co-treated with entinostat co-treated with the compound co-treated with 4-(5-benzo(1,3)dioxol-5-yl-4-pyridin-2-yl-1H-imidazol-2-yl)benzamide] results in decreased expression of RUBCN mRNA (PMID 27188386)

Compound: dorsomorphin (MeSH C516138)
